Reaction: O2 + L-Dopa <-> 4-(L-alanin-3-yl)-2-hydroxy-cis,cis-muconate 6-semialdehyde (SABIO-RK)